probable two-component response regulator (PA3714)

Organism: Pseudomonas aeruginosa PAO1
Location: Cytoplasmic
General function: regulation of transcription, DNA-templated, phosphorelay signal transduction system
Specific function: sequence-specific DNA binding transcription factor activity, DNA binding